Glycan: Sialyl core 5
KEGG glycan G13349
Also called: (GalNAc)2 (Neu5Ac)1 (Ser/Thr)1

[Properties]
Mass: 697.6 (Ser/Thr)
Composition: (GalNAc)2 (Neu5Ac)1 (Ser/Thr)1

[Classification]
Glycan epitopes [br08111.html]

[References]
Kurosaka A et al. Structures of the major oligosaccharides from a human rectal adenocarcinoma  glycoprotein. J Biol Chem 258:11594-8 (1983) PMID:6619131
